Reaction: (3S)-3-hydroxydodecanoyl-CoA (MNXM1104711) [side 1] = (3S)-3-hydroxydodecanoyl-CoA (MNXM1104711) [side 2]
Mass and charge balanced. Transport between compartments.
Compounds:
- (3S)-3-hydroxydodecanoyl-CoA (MNXM1104711; chebi:62558), C33H54N7O18P3S, charge -4, SMILES CCCCCCCCC[C@H](O)CC(=O)SCCNC(=O)CCNC(=O)[C@H](O)C(C)(C)COP(=O)([O-])OP(=O)([O-])OC[C@H]1O[C@@H](N2C=NC3=C2N=CN=C3N)[C@H](O)[C@@H]1OP(=O)([O-])[O-]

The same reaction in each source database:
- BiGG: (S)-3-Hydroxydodecanoyl-CoA [cytosol] = (S)-3-Hydroxydodecanoyl-CoA [mitochondrion]
- ModelSEED: (S)-3-Hydroxydodecanoyl-CoA [inside] = (S)-3-Hydroxydodecanoyl-CoA [outside]
- VMH: (S)-3-Hydroxydodecanoyl-CoA [mitochondrion] => (S)-3-Hydroxydodecanoyl-CoA [cytosol]

Names: Transport of (S)-3-Hydroxydodecanoyl-CoA from mitochondria into the cytosol; R_Intracellular__S__3_Hydroxydodecanoyl_CoA__transport_between_cytosol_and_peroxisome; R_Intracellular_S__3_Hydroxydodecanoyl_CoA__transport; R_cxTrasport_C05262

Source identifiers: BiGG HDDACBP, ModelSEED rxn31576, VMH HDDACBP
MetaNetX MNXR188225
